Pathway figure: CoQ10 biosynthesis pathway
Paper: Reactive oxygen species, oxidative stress, and cell death correlate with level of CoQ10 deficiency. Catarina M. Quinzii, et al. FASEB J. 2010 Oct;24(10):3733-3743. PMC2996902, Figure 1
Text mining of the figure suggests these Homo sapiens genes: PDSS1, PDSS2, COQ2, COQ3, COQ6, COQ5, COQ7

Caption: CoQ10 biosynthesis pathway. CoQ10 is composed of a benzoquinone and a decaprenyl side chain. ADCK3 (CABC1) is a kinase that modulates CoQ10synthesis possibly through phosphorylation of COQ3 (). The function of COQ9 is unknown.
